Pantothenate and CoA biosynthesis in an unnamed organism
Subsystem of iKS1317 (BioModels BIOMD0000001087), a genome-scale metabolic model of an unnamed organism. It holds 23 reactions and 16 genes.
The model assigns no subsystems; reactions are grouped by the KEGG pathway of their KEGG reaction, so a group may be only a fragment of its pathway.

- L-Aspartate + H+ => beta-Alanine + CO2 in the cytoplasm. aspartate 1-decarboxylase (EC 4.1.1.11, 4.1.1.15), encoded by SCO0978 or SCO3416.
- beta-Alanine + ATP + (R)-Pantoate => AMP + H+ + (R)-Pantothenate + Diphosphate in the cytoplasm. pantothenate synthase (EC 6.3.2.1), encoded by panC.
- ATP + (R)-Pantothenate => D-4'-Phosphopantothenate + ADP + H+ in the cytoplasm. pantothenate kinase (EC 2.7.1.33), encoded by SCE94.31c or coaA.
- D-4'-Phosphopantothenate + CTP + L-Cysteine => N-((R)-4-Phosphopantothenoyl)-L-cysteine + CMP + H+ + Diphosphate in the cytoplasm. phosphopantothenate-cysteine ligase (EC 6.3.2.5), encoded by SCO1477.
- N-((R)-4-Phosphopantothenoyl)-L-cysteine + H+ => CO2 + Pantetheine 4'-phosphate in the cytoplasm. phosphopantothenoylcysteine decarboxylase (EC 4.1.1.36), encoded by SCO1477.
- ATP + H+ + Pantetheine 4'-phosphate => Dephospho-CoA + Diphosphate in the cytoplasm. pantetheine-phosphate adenylyltransferase (EC 2.7.7.3), encoded by coaD.
- ATP + Dephospho-CoA => ADP + Coenzyme A + H+ in the cytoplasm. dephospho-CoA kinase (EC 2.7.1.24), encoded by SCO1996.
- D-4'-Phosphopantothenate + ATP + L-Cysteine => N-((R)-4-Phosphopantothenoyl)-L-cysteine + AMP + H+ + Diphosphate in the cytoplasm. (R)-4'-Phosphopantothenate:L-cysteine ligase (EC 6.3.2.5), encoded by SCO1477.
- 3-Methyl-2-oxobutanoate + H2O + 5,10-Methylenetetrahydrofolate => 2-Dehydropantoate + 5,6,7,8-Tetrahydrofolate in the cytoplasm. 3-methyl-2-oxobutanoate hydroxymethyltransferase (EC 2.1.2.11), encoded by panB.
- 2-Dehydropantoate + H+ + Nicotinamide adenine dinucleotide phosphate - reduced => Nicotinamide adenine dinucleotide phosphate + (R)-Pantoate in the cytoplasm. 2-dehydropantoate 2-reductase (EC 1.1.1.169), encoded by SCO0462 or SC4B5.12c.
- 3-Methyl-2-oxobutanoate + L-Glutamate => 2-Oxoglutarate + L-Valine in the cytoplasm. valine transaminase (EC 2.6.1.42), encoded by SCL11.02c or ilvE.
- acyl carrier protein + H2O => apoprotein + H+ + Pantetheine 4'-phosphate in the cytoplasm. acyl-carrier-protein phosphodiesterase (EC 3.1.4.14), encoded by SCJ4.27.
- apoprotein + Coenzyme A => acyl carrier protein + H+ + Adenosine 3',5'-bisphosphate in the cytoplasm. acyl-carrier protein synthase (EC 2.7.8.7), encoded by acpS.
- acyl carrier protein (specific to actinorhodin PKS) + H2O => apoprotein [acyl carrier protein] (ACT) + H+ + Pantetheine 4'-phosphate in the cytoplasm. acyl-carrier-protein phosphodiesterase (actinorhodin) (EC 3.1.4.14), encoded by SCJ4.27.
- apoprotein [acyl carrier protein] (ACT) + Coenzyme A => acyl carrier protein (specific to actinorhodin PKS) + H+ + Adenosine 3',5'-bisphosphate in the cytoplasm. acyl-carrier protein synthase (actinorhodin) (EC 2.7.8.7), encoded by acpS.
- acyl carrier protein (specific to CDA) + H2O => apoprotein [acyl carrier protein] (CDA) + H+ + Pantetheine 4'-phosphate in the cytoplasm. acyl-carrier-protein phosphodiesterase (calcium-dependent antibiotics) (EC 3.1.4.14), encoded by SCJ4.27.
- apoprotein [acyl carrier protein] (CDA) + Coenzyme A => acyl carrier protein (specific to CDA) + H+ + Adenosine 3',5'-bisphosphate in the cytoplasm. acyl-carrier protein synthase (calcium-dependent antibiotics) (EC 2.7.8.7), encoded by SC5A7.23.
- acyl carrier protein (specific to RED(redL)) + H2O => apoprotein [acyl carrier protein] (RED - redL) + H+ + Pantetheine 4'-phosphate in the cytoplasm. acyl-carrier-protein phosphodiesterase (redL) (EC 3.1.4.14), encoded by SCJ4.27.
- apoprotein [acyl carrier protein] (RED - redL) + Coenzyme A => acyl carrier protein (specific to RED(redL)) + H+ + Adenosine 3',5'-bisphosphate in the cytoplasm. acyl-carrier protein synthase (redL) (EC 2.7.8.7), encoded by acpS.
- acyl carrier protein (specific to RED(redN)) + H2O => apoprotein [acyl carrier protein] (RED - redN) + H+ + Pantetheine 4'-phosphate in the cytoplasm. acyl-carrier-protein phosphodiesterase (redN) (EC 3.1.4.14), encoded by SCJ4.27.
- apoprotein [acyl carrier protein] (RED - redN) + Coenzyme A => acyl carrier protein (specific to RED(redN)) + H+ + Adenosine 3',5'-bisphosphate in the cytoplasm. acyl-carrier protein synthase (redN) (EC 2.7.8.7), encoded by acpS.
- acyl carrier protein (specific to RED(redQ)) + H2O => apoprotein [acyl carrier protein] (RED - redQ) + H+ + Pantetheine 4'-phosphate in the cytoplasm. acyl-carrier-protein phosphodiesterase (redQ) (EC 3.1.4.14), encoded by SCJ4.27.
- apoprotein [acyl carrier protein] (RED - redQ) + Coenzyme A => acyl carrier protein (specific to RED(redQ)) + H+ + Adenosine 3',5'-bisphosphate in the cytoplasm. acyl-carrier protein synthase (redQ) (EC 2.7.8.7), encoded by acpS.